Organism: Homo sapiens

Components:
SWI5 (DNA repair protein SWI5 homolog, UniProt Q1ZZU3)
SFR1 (Swi5-dependent recombination DNA repair protein 1 homolog, UniProt Q86XK3)

hu.MAP: huMAP3_02596.1
Evidence: physical interaction evidence used in manual assertion (ECO:0000353); intact:EBI-44576658
References: PMID 32204793, PMID 21252223

Complex: SWI5-SFR1 recombination accessory factor complex
Complex Portal accession: CPX-8093
Also called: SWI5-SFR1 auxiliary factor complex; SWI5‐MEI5 complex

Regulates homologous recombination repair by binding to, and stimulating, the homologous DNA strand exchange activity of RAD51 (Q06609) and meiosis-specific DMC1 (Q14565). Enhances ATP hydrolysis-dependent transitioning of the first three-strand intermediate (a paranemic joint) of RAD51-driven DNA strand exchange into the second three-strand intermediate (a plectonemic joint), and then into reaction products, thus potentiating RAD51 activity in both the presynaptic and synaptic phases of DNA strand exchange.

Gene Ontology: meiotic DNA recombinase assembly (GO:0000707); double-strand break repair via homologous recombination (GO:0000724); reciprocal meiotic recombination (GO:0007131); nuclear chromosome (GO:0000228); Swi5-Sfr1 complex (GO:0032798)